Mitochondrial distribution and morphology protein 34 (MDM34, YGL219C, UniProt P53083); also called Mitochondrial outer membrane protein MMM2

Organism: Saccharomyces cerevisiae S288C
General function: phospholipid transport
Specific function: Component of the ERMES/MDM complex, which serves as a molecular tether to connect the endoplasmic reticulum and mitochondria. Components of this complex are involved in the control of mitochondrial shape and protein biogenesis and may function in phospholipid exchange. MDM34 is required for the interaction of the ER-resident membrane protein MMM1 and the outer mitochondrial membrane-resident beta-barrel protein MDM10.

Pathways
Cardiolipin Biosynthesis (PW002431); Cardiolipin Biosynthesis CL(10:0/10:0/10:0/28:0) (PW003484); Cardiolipin Biosynthesis CL(10:0/10:0/10:0/30:0) (PW003501); Cardiolipin Biosynthesis CL(10:0/10:0/12:0/26:0) (PW003502); Cardiolipin Biosynthesis CL(10:0/10:0/12:0/28:0) (PW003503)

Gene Ontology
Function: mitochondrial outer membrane; mitochondrion organization; ERMES complex; integral component of mitochondrial outer membrane; mitochondrial genome maintenance; mitochondrion-ER tethering; phospholipid transport